Candidate Mus musculus genes, from OCR of the figure and alias matching: ap, Ng, da, Th

Caption: (A) TNF signaling pathway. (B) Toll-like receptor signaling pathway. Red asterisks represent core targets.
Paper: Network pharmacology and molecular docking study on the mechanism of colorectal cancer treatment using Xiao-Chai-Hu-Tang. Jingyun Jin, et al. PLoS One. 2021;16(6):e0252508. PMC8202922, F10
Pathway figure: KEGG enrichment diagram
